Network analysis of the top 250 predictor genes
A systems analysis of the chemosensitivity of breast cancer cells to the polyamine analogue PG-11047. Wen-Lin Kuo, et al. BMC Med. 2009;7:77-77. PMC2803786, F2

Network analysis of the top 250 predictor genes. Ingenuity Pathway Analysis was applied to the top 250 predictor genes to identify gene networks based on connectivity (red: predictor of sensitivity, green: predictor of resistance). The top two networks are shown here. The network scores for networks 1 and 2 are 54 and 49, respectively. Nodes are displayed using shapes that represent the functional class of the gene product. Edges are displayed with labels that describe the nature of the relationship between the nodes. All edges are supported by at least 1 reference from the literature, or from canonical information stored in the Ingenuity Pathways Knowledge Base.

Possible Homo sapiens genes, matched automatically to the figure's text: ASCC3, WASL, AMFR, SUMO3, VAMP3, DUSP4, GBP1, CEBPG, HTATSF1, VPS16, IRF9, AHR, CAV2, HSPA4, CACNA2D2, RHOB, TAP1, CST3, CXCR4, KRT6B, SAA1, SSRP1, HLA-F, SRRM2, MYCBP
